Complex: Lebercilin complex
Species: Sus scrofa
Database: CORUM
Description: The results showed that lebercilin is a ciliary and microtubule-associated protein. Since the authors did not specify HSP70, we used isoform HSPA1A.
Functions: microtubule cytoskeleton
Disease: Lca5 is involved in Leber congenital amaurosis.
Cell line: eye
Purification: anti bait coimmunoprecipitation
Reference: PMID 17546029

Subunits (7):
- YWHAE (tyrosine 3-monooxygenase/tryptophan 5-monooxygenase activation protein epsilon): Tyrosine 3-monooxygenase/tryptophan 5-monooxygenase activation protein epsilon
- DCTN1 (dynactin subunit 1): Dynactin subunit 1
- LCA5 (lebercilin LCA5): LCA5, lebercilin
- DCTN2 (dynactin subunit 2): Dynactin subunit 2
- NPM1 (nucleophosmin 1): Uncharacterized protein
- HSPA1A (heat shock protein family A (Hsp70) member 1A): Heat shock 70 kDa protein 1A
- NCL: Nucleolin
